Automatic matches of the figure's words to Homo sapiens gene names (unchecked): SOD1, SOD2, SOD3, DECR1, DYNC1H1, CHP1, PHB2, AKT1, RAC1, RAC2, RAC3, RHOG, IL9, RPSA, MAPK1, PSMD7, TP63, ARHGEF2, RABEPK, LANCL1, EBNA1BP2, BRMS1L, ARMH1, H3P28, MTG1, CD33, STXBP1, XK, NLRP1, NLRP3, NFKB1, IL1B, TNF, NOS2, ISYNA1

Caption: NADPH oxidase- and mitochondria-derived reactive oxygen species pathways in microglial activation. The antioxidants DPI, apocynin, NAC, MnTMPyP, gp91ds-tat peptide, and MitoTEMPO, decrease reactive oxygen species (i), leading to a decrease in release of proinflammatory factors. Exogenous catalase but not superoxide dismutase also blocks release, suggesting that superoxide (O2-) produced by NADPH oxidase requires dismutation to hydrogen peroxide (H2O2) before it can mediate intracellular signaling (ii). Cell permeable H2O2 activates the MAP kinase signaling pathway and induces NF-kB translocation from the cytosol to the nucleus (iii), where it promotes synthesis of TNF-α and iNOS, leading to increased secretion of TNF-α and NO. Evidence also exists that reactive oxygen species upregulate and activate the NLRP3 inflammasome, initiating release of the proinflammatory cytokines IL-1β and IL-18 from their pro-forms subsequent to cleavage by caspase-1 (iv). Induction of mitochondrial superoxide by rotenone, measurement of mitochondrial reactive oxygen species by MitoSOX, and scavenging of mitochondrial reactive oxygen species by MitoTEMPO are three techniques commonly used to implicate mitochondrial reactive oxygen species in NLRP3 inflammasome activation (v). DPI, diphenylene iodonium; IL-1β, interleukin-1β; iNOS, inducible nitric oxide synthase; MnTMPyP, Mn(III)tetrakis(1-methyl-4-pyridyl)porphyrin; NAC, N-acetylcysteine; NO, nitric oxide; NLRP3, NOD-like receptor family pyrin domain-containing 3; SOD, superoxide dismutase; TNF-α, tumor necrosis factor-α.
Paper: NADPH Oxidase- and Mitochondria-derived Reactive Oxygen Species in Proinflammatory Microglial Activation: A Bipartisan Affair?. Evan A. Bordt, et al. Free Radic Biol Med. ;0:34-46. PMC4252610, F1
Pathway figure: NADPH oxidase- and mitochondria-derived reactive oxygen species pathways in microglial activation
